Possible Homo sapiens genes, matched automatically to the figure's text: CCS, MIR320A, CYP11A1, RUNX2, CYP19A1, MIR483, MIR145, IGF1, IRS1

Caption: Schematic representation of miRNAs influencing the occurrence of PCOS. MiR-320a is significantly downregulated in CCs, resulting in decreased steroidogenesis due to dysregulation of RUNX2 and CYP11A1/CYP19A1. In GCs, both miR-93 and miR-21 are upregulated and positively correlated with free testosterone and the androgen index, whereas miR-483 and miR-145 are downregulated. MiR-483 directly targets the IGF1 mRNA, leading to decreased cell proliferation. IRS1 mRNA is a direct target of miR-145, leading to inhibition of the MAPK/ERK signalling pathway, resulting in decreased cell proliferation. Abbreviations—RUNX2: runt-related transcription factor 2; CYP11A1: cytochrome P450 family 11 subfamily A member 1; CYP19A1: cytochrome P450 family 19 subfamily A member 1; IGF1: insulin-like growth factor 1; IRS1: insulin receptor substrate 1; MAPK: mitogen-activated protein kinase; ERK: extracellular signal-regulated kinase; GCs: granulosa cells; CCs: cumulus cells. (Created with BioRender.com, accession date: 29 May 2021).
Paper: Human Granulosa Cells—Stemness Properties, Molecular Cross-Talk and Follicular Angiogenesis. Claudia Dompe, et al. Cells. 2021 Jun;10(6):1396. PMC8229878, F3
Pathway figure: Human Granulosa Cells—Stemness Properties, Molecular Cross-Talk and Follicular Angiogenesis
